SBML model, repository popellab/SPQSP_PDAC: Immune Oncology Model (part 1 of 6)

Compartments: V_C (size 5); V_P (size 60); V_T (size 1e-06); V_LN (size 1112.65); V_e (size 4e-16); A_e (size 15); A_s (size 900); syn_CD8_C1 (size 37.8); syn_CD8_APC (size 37.8); V_1 (size 15.8); V_2 (size 1650); V_3 (size 75.4); C_gem (size 15); P1_gem (size 15); C_fu5 (size 30); C_oxa (size 30); P1_oxa (size 435); P2_oxa (size 1183); C_iri (size 40); P1_iri (size 220); C_sn38 (size 2880); syn_M_C (size 37.8); V_ID (size 0.0001)

Species
- nCD4 [V_C]: symbol mwfd82a3ac_9ed6_4845_bb3a_6a34f35caffc; initial 3706.9. Number of naive Treg cells in the central compartment
- Treg [V_C]: symbol mw4dbc5e3f_6cb8_4a6f_9781_ef1983522e3c; initial 0
- nCD8 [V_C]: symbol mw1432180e_fdfa_4d98_b5be_f1c49ec36a04; initial 2274.77. Number of naive CD8 cells in the central compartment
- CD8 [V_C]: symbol mw3a30ca1a_8235_473e_82c1_da35b0ff135f; initial 0. Number of CD8 cells in the central compartment
- aPD1 [V_C]: symbol mw58606931_730b_4015_9cfe_503668638f2a; initial 0. Concentration of aPD1 in central compartment
- aPDL1 [V_C]: symbol mwc65aa847_a956_40dc_a3ea_88ae53c89362; initial 0. Concentration of aPDL1 in central compartment
- aCTLA4 [V_C]: symbol mw2442e7b6_0bfc_426b_93f5_430257b98759; initial 0. Concentration of aCTLA4 in central compartment
- Th [V_C]: symbol mwe77450e3_1aaf_45e1_afa9_10507f1cf235; initial 0. Number of Th cells in the central compartment
- Tfh [V_C]: symbol mwdcfe19dd_54a1_4611_a41b_788273b821c5; initial 0. Number of Tfh cells in the central compartment
- nB [V_C]: symbol mw786db59f_aae0_4151_93ab_2e3ff4e17f03; initial 1e+08. Number of naive B cells in the central compartment
- B [V_C]: symbol mw16e989c9_a187_49b7_b111_e22449c185d0; initial 0. Number of B cells in the central compartment
- Cy [V_C]: symbol mwc3792e9c_cf69_4140_a12f_5ce9de4bf69b; initial 0. Cyclophosphamide for Treg depletion (low-dose immunomodulatory)
- CA199 [V_C]: symbol mw10ef9c7e_26fc_4421_a8e7_761e24665387; initial 0. Serum CA19-9 tumor-burden biomarker (nominal units; calibrated to U/mL).
- nCD4 [V_P]: symbol mw83de2810_e91e_4291_904b_09c9b887c0c9; initial 185345. Number of naive Treg cells in the peripheral compartment
- Treg [V_P]: symbol mw4c47aaa0_c1ef_4249_8eb9_e5f87e514c31; initial 0
- nCD8 [V_P]: symbol mw9dc99e09_d830_41fe_b214_b226d5728da6; initial 113739. Number of naive CD8 cells in the peripheral compartment
- CD8 [V_P]: symbol mw7c2c3fd3_6b9f_43ad_a901_98a949df9381; initial 0. Number of CD8 cells in the peripheral compartment
- aPD1 [V_P]: symbol mw92c736aa_c522_4a76_97cd_316f2de99799; initial 0. Concentration of aPD1 in peripheral compartment
- aPDL1 [V_P]: symbol mw2ae3f142_a84a_4a99_8c7c_a004cd747d4d; initial 0. Concentration of aPDL1 in peripheral compartment
- aCTLA4 [V_P]: symbol mw818bbc2e_5a90_43d8_8d81_e2591e99f58e; initial 0. Concentration of aCTLA4 in peripheral compartment
- Th [V_P]: symbol mwc1f32cc7_82a2_41a8_ade5_bd91a60c2127; initial 0. Number of Th cells in the peripheral compartment
- Tfh [V_P]: symbol mwd0bfddb9_6fc7_4965_a0fe_f114e19e9552; initial 0. Number of Tfh cells in the peripheral compartment
- B [V_P]: symbol mw180b0221_5852_46b4_b26e_a4ab75bf814e; initial 0. Number of B cells in the peripheral compartment
- C_x [V_T]: symbol mwa990c000_a0ca_4021_8a7c_b4a00b3d1fc2; initial 0. Dead cancer cells in the tumour compartment
- CD8_exh [V_T]: symbol mw6b9f3628_b00d_46cc_abc7_b42ec27709c7; initial 0. Exhausted CD8 effector T cells
- Th_exh [V_T]: symbol mw5151edef_8e0e_40c3_a3e2_f26879e27fb3; initial 0. Exhausted CD4 effector T cells
- C1 [V_T]: symbol mwd7b3f48c_b5ce_4201_bf18_87b588f9c924; initial 1. Number of cancer cells in tumor
- K [V_T]: symbol mw00904330_30e4_41ac_be07_46b853ce6b06; initial 10300. Tumor carrying capacity (vasculature-dependent)
- VEGF [V_T]: symbol mwc2b06a2b_4396_42f9_bdd1_62acb8cfa34e; initial 0. VEGF concentration in tumor
- C2 [V_T]: symbol mwe243ce15_95b9_40f2_8f29_3135d95a73fe; initial 0. Number of cancer cells in tumor
- Treg [V_T]: symbol mw65ac5221_2587_4aed_acf4_e601a5cf3d62; initial 0. Number of Treg cells in the tumor compartment
- CCL5 [V_T]: symbol mw04b8dbcb_6c33_45e5_9250_051c78627b80; initial 0. Concentration of CCL5 (RANTES) in the tumor compartment
- CD8 [V_T]: symbol mwea51f880_42e2_46c3_b096_790855a8161e; initial 0. Number of CD8 cells in the tumor compartment
- cDC1 [V_T]: symbol mw780a1845_29e9_4e54_b318_6c93675f021f; initial 0. Immature cDC1 (CD11c+CD141+BATF3+CD83-, cross-presenting) in tumor
- cDC2 [V_T]: symbol mw6ec65f9b_3b3b_482e_94ad_ccacdf68e7cb; initial 0. Immature cDC2 (CD11c+CD1c+IRF4+CD83-, MHC-II presenting) in tumor
- mcDC1 [V_T]: symbol mw1e822167_b5ac_4dce_8a4e_d05788b1729c; initial 0. Mature cDC1 (CD83+CD80+CD86+CD141+BATF3+, cross-presenting) in tumor
- mcDC2 [V_T]: symbol mw50040b61_f67c_4fd2_9b5f_a3e36a0a993d; initial 0. Mature cDC2 (CD83+CD80+CD86+CD1c+IRF4+, MHC-II presenting) in tumor
- P0 [V_T]: symbol mwddae80e4_2e10_4a04_a71a_0ff06d595889; initial 1e-18. Concentration of free antigen (P0) in the LN compartment
- P1 [V_T]: symbol mw3a624f08_69ec_4b8c_9aa1_7119c4bec533; initial 1e-18. Concentration of free antigen (P1) in the LN compartment
- aPD1 [V_T]: symbol mwc56275fd_78b7_4c08_a5a7_64bcb4bd32b2; initial 0. Concentration of aPD1 in tumour compartment
- aPDL1 [V_T]: symbol mw34d14913_d1f8_4fa1_a743_a13461867cf8; initial 0. Concentration of aPDL1 in tumour compartment
- aCTLA4 [V_T]: symbol mw370de411_61ce_488a_bb85_c665da80c326; initial 0. Concentration of aCTLA4 in tumour compartment
- Th [V_T]: symbol mw835755ed_e79c_4241_a3e5_3a1b98a66450; initial 0. Number of Th cells in the tumor compartment
- IFNg [V_T]: symbol mwb2ccf7c6_c4e4_4a20_83ea_a8eb8bd4c7e9; initial 0. IFNg in the tumor compartment
- TGFb [V_T]: symbol mw10075d85_3f3c_4d0f_aed0_c30c0fe962d0; initial 0. TGFb in the tumor compartment
- Tfh [V_T]: symbol mwa4bbdd3b_a87f_45f7_a410_a07965c9ba13; initial 0. Number of Tfh cells in the tumor compartment
- B [V_T]: symbol mwc341d209_4410_4f3d_b1fd_03efac9203ad; initial 0. Number of B cells in the tumor compartment
- Plasma [V_T]: symbol mw1c9dbdcd_059e_493a_b9f2_5245caa1e88d; initial 0. Number of plasma cells in the tumor compartment
- MDSC [V_T]: symbol mw80227e92_ec76_4c45_b9af_294861e65fe1; initial 0. Number of MDSCs in the tumour compartment
- NO [V_T]: symbol mw6aeb7580_6ae7_44f7_840f_0a8419d00f38; initial 0. Concentration of NO in the tumor compartment
- ArgI [V_T]: symbol mw60bd047c_ce4a_49d2_b53f_2bff3dae2c7e; initial 0. Concentration of Arg I in the tumor compartment
- CCL2 [V_T]: symbol mw03a7990c_81f1_435e_9f9e_3f1bab897f4f; initial 0. Concentration of CCL2 in the tumor compartment
- Mac_M1 [V_T]: symbol mwcdaa5e6d_b788_43c3_b653_e2eb0788df9d; initial 0. Number of M1 macrophage in the tumor compartment
- Mac_M2 [V_T]: symbol mw3febe94e_0276_4239_9e78_59d9230f27a2; initial 0. Number of M2 macrophage in the tumor compartment
- IL12 [V_T]: symbol mw23ca47ba_c2db_4717_b351_3598396788d5; initial 0. Concentration of IL-12 in tumor
- IL10 [V_T]: symbol mw14d365d8_6e13_457f_9837_2bf4175e1805; initial 0. Concentration of IL-10 in tumor
- qPSC [V_T]: symbol mw1ef278bd_7285_42ce_a22a_3933722aa48e; initial 0. Quiescent pancreatic stellate cells in tumor compartment. In normal pancreas, PSCs store vitamin A and maintain stromal homeostasis.
- iCAF [V_T]: symbol mw4fe7a3d7_34c3_4579_9003_6fe425f58ffa; initial 0. Inflammatory cancer-associated fibroblasts. Secrete IL-6 and CCL5, driving MDSC recruitment and M2 polarization. Driven by tumor-derived IL-1alpha; TGFb antagonizes via IL-1R1 repression.
- myCAF [V_T]: symbol mwf05b69e3_55d7_4016_97f6_407c2a513dec; initial 0. Myofibroblastic cancer-associated fibroblasts. Secrete ECM, CXCL12, TGFb, VEGF. Build desmoplastic barrier. Favored by TGFb signaling (Biffi 2019).
- apCAF [V_T]: symbol mwcbc45f24_ad48_4a24_ab02_50259ec82953; initial 0. Antigen-presenting cancer-associated fibroblasts. Express MHC-II, present tumor antigen tolerogenically -> Treg induction. Rarest subtype ~2-5% of CAFs (Elyada 2019).
- collagen [V_T]: symbol mwb2c823f0_d234_4311_b745_563173da9d17; initial 0. Fibrillar collagen (types I/III) in tumor (total mass in mg). Primary structural ECM component driving desmoplasia. Determines pore size (immune exclusion) and stiffness (mechanotransduction).
- CXCL12 [V_T]: symbol mw811deae6_7c5d_435d_8546_24e24cb4ea5e; initial 0. CXCL12/SDF-1 chemokine secreted by iCAFs. Major T cell exclusion mechanism in PDAC via CXCR4 signaling (Elyada 2019, Ogawa 2021).
- IL6 [V_T]: symbol mw7d757aa6_741f_4dcc_9209_9df4b66a4820; initial 0. Interleukin-6 inflammatory cytokine secreted by iCAFs. Promotes MDSC recruitment, M2 polarization, tumor progression.
- IL1 [V_T]: symbol mw1e35789a_5c7c_4d07_ac1d_cda2cb6dcccb; initial 0. Interleukin-1alpha in tumor compartment. Tumor-derived; drives iCAF formation via NF-kB/LIF/JAK-STAT3. TGFb antagonizes signaling by downregulating IL-1R1.
- nCD4 [V_LN]: symbol mw3b019f93_2e13_476a_afd9_cf697f1427b7; initial 155.69. Number of naive Treg cells in the lymph node
- aTreg [V_LN]: symbol mwbfaa6d5b_86ab_448e_be3c_f3aa3ff7b29e; initial 0. Number of activated Treg cells in the lymph node
- Treg [V_LN]: symbol mw08344006_99d4_429e_bf2b_45729ce116d3; initial 0. Number of Treg cells in the lymph node compartment
- nCD8 [V_LN]: symbol mwd96895f0_573b_40b5_8eb4_3ab1d00e9536; initial 113.739. Number of naive CD8 cells in the lymph node
- aCD8 [V_LN]: symbol mw1bf0767f_74a5_4218_a764_c4c1a9bea422; initial 0. Number of activated CD8 cells in the lymph node
- CD8 [V_LN]: symbol mwe8c68c17_ca2f_4388_84ae_495f693da69b; initial 0. Number of CD8 cells in the lymph node compartment
- cDC1 [V_LN]: symbol mw6b0e1fee_c722_4e6a_81ba_f0510bb6ca47; initial 0. Immature cDC1 (CD11c+CD141+BATF3+CD83-) in lymph node
- cDC2 [V_LN]: symbol mw68f05807_df00_4ca6_8270_aa8dfbc57c19; initial 0. Immature cDC2 (CD11c+CD1c+IRF4+CD83-) in lymph node
- mcDC1 [V_LN]: symbol mwf7cc6e71_527c_4a7a_a58f_2a6f2b2243c1; initial 0. Mature cDC1 (CD83+CD80+CD86+CD141+BATF3+CCR7+) in lymph node
- mcDC2 [V_LN]: symbol mw04d402fc_310c_47f9_9597_5bedc34f5d4d; initial 0. Mature cDC2 (CD83+CD80+CD86+CD1c+IRF4+CCR7+) in lymph node
- aPD1 [V_LN]: symbol mw179a1da8_d22d_4461_8389_a4a4be2bf954; initial 0. Concentration of aPD1 in lymph node compartment
- aPDL1 [V_LN]: symbol mw37a7113f_646b_4e3d_ac1d_dc691b85f166; initial 0. Concentration of aPDL1 in lymph node compartment
- aCTLA4 [V_LN]: symbol mw2b92b3e6_b8ae_46ab_a52d_f8b790e5d267; initial 0. Concentration of aCTLA4 in lymph node compartment
- aTh [V_LN]: symbol mw6b88e968_31ec_44c0_987d_d510d0ce7abe; initial 0. Number of activated Th cells in the lymph node
- Th [V_LN]: symbol mwd4d48f31_a9c8_4eaa_9546_83215addaff2; initial 0. Number of Th cells in the lymph node compartment
- IL2 [V_LN]: symbol mwebf7c53f_a1ec_4a98_8251_f3ee02c455cb; initial 0.00019. Concentration of IL2 in the lymph node compartment
- aTfh [V_LN]: symbol mw516be443_abd4_49a7_b0e2_4817ca63fa3d; initial 0. Number of activated Tfh cells in the lymph node
- Tfh [V_LN]: symbol mwe0c41b0a_bc90_4dd8_81df_cb8426e9c646; initial 0. Number of Tfh cells in the lymph node compartment
- nB [V_LN]: symbol mwcf1c4bdc_189c_4730_81bd_c0d768e53466; initial 1e+07. Number of naive B cells in the lymph node
- aB [V_LN]: symbol mw3fd1067c_a949_40a3_b062_72b0a4822913; initial 0. Number of activated B cells in the lymph node
- B [V_LN]: symbol mw41389e9d_c01f_4eff_8d63_013ac90f756d; initial 0. Number of B cells in the lymph node compartment
- P0 [V_e]: symbol mw8a846807_9b5a_471f_9457_f567de839c37; initial 1e-18. Concentration of antigen P0 in the APC endosomes
- p0 [V_e]: symbol mwb1374bf8_a986_4c4e_927b_a982c9dc1fcc; initial 1e-18. Concentration of epitope P0 in the APC endosomes
- P1 [V_e]: symbol mw7f20e6c5_4a75_47a6_94c6_7590c3d4a80e; initial 1e-18. Concentration of antigen P1 in the APC endosomes
- p1 [V_e]: symbol mw8fa393a1_b417_4b66_8cb2_7e8199830183; initial 1e-18. Concentration of epitope P1 in the APC endosomes
- M1 [A_e]: symbol mw240584bb_4db5_458c_928c_73b243e32789; initial 2185.79. Amount of MHC per area on the endosomal surface
- M1p0 [A_e]: symbol mw5faf204c_bfa8_4dcf_8a7c_8a980f811775; initial 1e-06. Antigen-MHC complex
- M1p1 [A_e]: symbol mwbb6e0a8b_edea_4df8_adea_22947416aa6a; initial 1e-06. Antigen-MHC complex
- M1 [A_s]: symbol mwf4a321f4_19ac_4a20_b902_e84b38ee5121; initial 1e-06. Amount of MHC per area on the cell surface
- M1p0 [A_s]: symbol mw8c782b94_ea1c_486d_ad8c_450323a59187; initial 1e-06. Antigen-MHC complex
- M1p1 [A_s]: symbol mw03e382f6_a977_4b2a_a840_2881ff7b978d; initial 1e-06. Antigen-MHC complex
- PD1_PDL1 [syn_CD8_C1]: symbol mw84ab8e21_afea_4d80_b08d_484b32b38a96; initial 0. concentration of PD1-PDL1 complex
- PD1_PDL2 [syn_CD8_C1]: symbol mw1e838e59_df67_4ba0_bb32_a4215d28137b; initial 0. concentration of PD1-PDL2 complex
- PD1 [syn_CD8_C1]: symbol mw9ac9db66_cd5b_46ed_bdb0_1f00dd689c7a; initial 0. concentration of PD1 in synapse
- PDL1 [syn_CD8_C1]: symbol mw8d43959d_9ae5_4052_8a1a_2a02fa59f982; initial 0. concentration of PDL1 in synapse
- PDL2 [syn_CD8_C1]: symbol mwbc3b4944_0b10_4eda_8a60_f1e90ff8fd0b; initial 0. concentration of PDL2 in synapse
- PD1_aPD1 [syn_CD8_C1]: symbol mw071cbed7_31b5_4724_bef6_217aedfb48be; initial 0. concentration of PD1-aPD1 complex
- PD1_aPD1_PD1 [syn_CD8_C1]: symbol mwa6f97c8b_dc7a_414e_b5f0_b6a8d9fe7334; initial 0. concentration of PD1-aPD1-PD1 complex
- PDL1_aPDL1 [syn_CD8_C1]: symbol mw7c840a58_45f5_413c_83c7_1df7e1c6ba1d; initial 0. concentration of PDL1-aPDL1 complex
- PDL1_aPDL1_PDL1 [syn_CD8_C1]: symbol mw14a838d9_b5be_4db4_971d_309a92d14cf8; initial 0. concentration of PDL1-aPDL1-PDL1 complex
- TPDL1 [syn_CD8_C1]: symbol mw0df360b6_9ac6_4a08_8ca6_8621a390e574; initial 0. concentration of PDL1 in synapse of T cell
- TPDL1_aPDL1 [syn_CD8_C1]: symbol mw90284782_45ab_4164_99b7_0af9fe00b1d0; initial 0. concentration of TPDL1-aPDL1 complex
- TPDL1_aPDL1_TPDL1 [syn_CD8_C1]: symbol mw8415b5a2_a736_441d_a1af_444254e428a6; initial 0. concentration of TPDL1-aPDL1-TPDL1 complex
- CD28_CD80 [syn_CD8_C1]: symbol mw3b60e054_01b2_4a07_bf3c_db00eb8a30ba; initial 0. concentration of CD28-CD80 complex
- CD28_CD80_CD28 [syn_CD8_C1]: symbol mwcd3c708e_5ca7_416a_838f_fa7c384a5a2d; initial 0. concentration of CD28-CD80-CD28 complex
- CD28_CD86 [syn_CD8_C1]: symbol mwfe3833ce_f603_4831_a5e4_33d736f4224f; initial 0. concentration of CD28-CD86 complex
- CD80_CTLA4 [syn_CD8_C1]: symbol mw725738ca_f4df_48d5_9873_5da0b9c74442; initial 0. concentration of CD80-CTLA4 complex
- CD80_CTLA4_CD80 [syn_CD8_C1]: symbol mwa111c0bb_03fb_4ec6_83ed_3442289c6b2a; initial 0. concentration of CD80-CTLA4-CD80 complex
- CTLA4_CD80_CTLA4 [syn_CD8_C1]: symbol mw2e52b373_c76e_4082_9ebc_5e46c1ec2c1e; initial 0. concentration of CTLA4-CD80-CTLA4 complex
- CD80_CTLA4_CD80_CTLA4 [syn_CD8_C1]: symbol mwd3c74216_1363_4b84_a3f8_0fe7cc1b7c85; initial 0. concentration of CD80-CTLA4-CD80-CTLA4 complex
- CD86_CTLA4 [syn_CD8_C1]: symbol mw89c2a64a_0b67_40fb_9a9e_ae89ebb7c875; initial 0. concentration of CD86-CTLA4 complex
- CD86_CTLA4_CD86 [syn_CD8_C1]: symbol mwf06ebcea_fef9_4616_817b_182e018d1272; initial 0. concentration of CD86-CTLA4-CD86 complex
- PDL1_CD80 [syn_CD8_C1]: symbol mw9f40b50b_db7c_4bf5_af88_da4c8836825a; initial 0. concentration of PDL1-CD80 complex
- PDL1_CD80_CD28 [syn_CD8_C1]: symbol mwfa8f1341_73f3_40fd_8e39_2c971ddd7f89; initial 0. concentration of PDL1-CD80-CD28 complex
- PDL1_CD80_CTLA4 [syn_CD8_C1]: symbol mw4fd3a6e1_a035_4d82_a036_88ca9039c217; initial 0. concentration of PDL1-CD80-CTLA4 complex
- CD28 [syn_CD8_C1]: symbol mw33dce2b1_47c5_4799_b51b_832da60e80e9; initial 0. concentration of CD28 in synapse
- CTLA4 [syn_CD8_C1]: symbol mwdec60634_eb88_4be5_8f9b_d3ce53f11577; initial 0. concentration of CTLA4 in synapse
- CD80 [syn_CD8_C1]: symbol mwa051dfa9_7b5d_4955_b0a9_838e930d6b1a; initial 0. concentration of CD80 dimer in synapse
- CD80m [syn_CD8_C1]: symbol mwc9377707_6a48_4e3c_98ae_1b4f099195dd; initial 0. concentration of CD80 monomer in synapse
- CD86 [syn_CD8_C1]: symbol mw092e5c07_8244_4d64_843f_143851d45537; initial 0. concentration of CD86 in synapse
- CTLA4_aCTLA4 [syn_CD8_C1]: symbol mwb0317f15_2dac_48d2_b2a8_4601c66dee14; initial 0. concentration of CTLA4-aCTLA4 complex
- CTLA4_aCTLA4_CTLA4 [syn_CD8_C1]: symbol mwca2488ac_375f_44e4_b1b3_c2b88f50650d; initial 0. concentration of CTLA4-aCTLA4-CTLA4 complex
- PD1_PDL1 [syn_CD8_APC]: symbol mwf51a444b_504c_4c3e_b1fd_ed75adb746d7; initial 0. concentration of PD1-PDL1 complex
- PD1_PDL2 [syn_CD8_APC]: symbol mwa184768e_cc93_4eb5_a171_bcce73d55861; initial 0. concentration of PD1-PDL2 complex
- PD1 [syn_CD8_APC]: symbol mwa4deb752_2788_4b86_805b_00cc708d63c9; initial 0. concentration of PD1 in synapse
- PDL1 [syn_CD8_APC]: symbol mw4cc2b9fa_881b_46df_8eeb_438cbb923440; initial 0. concentration of PDL1 in synapse
- PDL2 [syn_CD8_APC]: symbol mw7fa118bb_a27b_4db5_9321_c9d34f074098; initial 0. concentration of PDL2 in synapse
- PD1_aPD1 [syn_CD8_APC]: symbol mw20aa9724_b590_41cc_9b80_0597e23a327e; initial 0. concentration of PD1-aPD1 complex
- PD1_aPD1_PD1 [syn_CD8_APC]: symbol mw917cbb7b_7826_4d35_9727_09f11ceec01b; initial 0. concentration of PD1-aPD1-PD1 complex
- PDL1_aPDL1 [syn_CD8_APC]: symbol mwf139f6e3_1b3a_46bf_9809_9d1ea4629adf; initial 0. concentration of PDL1-aPDL1 complex
- PDL1_aPDL1_PDL1 [syn_CD8_APC]: symbol mwbe0cbdd8_c821_4b62_a82a_1d2108d7858d; initial 0. concentration of PDL1-aPDL1-PDL1 complex
- TPDL1 [syn_CD8_APC]: symbol mw6b8971d6_df2b_41a9_9ee8_5b86bc244912; initial 0. concentration of PDL1 in synapse of T cell
- TPDL1_aPDL1 [syn_CD8_APC]: symbol mw385b28b1_aa86_4793_a1fa_07163c9fc1ce; initial 0. concentration of TPDL1-aPDL1 complex
- TPDL1_aPDL1_TPDL1 [syn_CD8_APC]: symbol mwfd24840d_e5aa_4b0e_a459_8642c84708a0; initial 0. concentration of TPDL1-aPDL1-TPDL1 complex
- CD28_CD80 [syn_CD8_APC]: symbol mwa846a675_3dae_40bb_8005_e4c6c53488f4; initial 0. concentration of CD28-CD80 complex
- CD28_CD80_CD28 [syn_CD8_APC]: symbol mwd4fd2fb0_4d72_41bd_93a8_cfba646b8fbd; initial 0. concentration of CD28-CD80-CD28 complex
- CD28_CD86 [syn_CD8_APC]: symbol mw79723a72_8d92_4c38_8d39_d2c3ee78a406; initial 0. concentration of CD28-CD86 complex
- CD80_CTLA4 [syn_CD8_APC]: symbol mwf371886a_7761_47e4_b511_2613efe789fd; initial 0. concentration of CD80-CTLA4 complex
- CD80_CTLA4_CD80 [syn_CD8_APC]: symbol mw17ba42b4_ee87_48ad_9790_ae2707a121a0; initial 0. concentration of CD80-CTLA4-CD80 complex
- CTLA4_CD80_CTLA4 [syn_CD8_APC]: symbol mwa6ecee82_0ba9_4e63_8780_1f87ee6a4f25; initial 0. concentration of CTLA4-CD80-CTLA4 complex
- CD80_CTLA4_CD80_CTLA4 [syn_CD8_APC]: symbol mw8d3313f3_f943_4f43_bfc6_7c06881b0264; initial 0. concentration of CD80-CTLA4-CD80-CTLA4 complex
- CD86_CTLA4 [syn_CD8_APC]: symbol mwe0c2d226_7774_44f8_9f45_ffe8a4436b80; initial 0. concentration of CD86-CTLA4 complex
- CD86_CTLA4_CD86 [syn_CD8_APC]: symbol mw2903c189_0c14_47b2_9e95_937c9528c812; initial 0. concentration of CD86-CTLA4-CD86 complex
- PDL1_CD80 [syn_CD8_APC]: symbol mw642c7502_2523_496e_bdc6_b5f054a3f253; initial 0. concentration of PDL1-CD80 complex
- PDL1_CD80_CD28 [syn_CD8_APC]: symbol mw351509d3_9906_4cd3_ab0e_1783d0b5a66d; initial 0. concentration of PDL1-CD80-CD28 complex
- PDL1_CD80_CTLA4 [syn_CD8_APC]: symbol mwc4db0535_2bc8_4d4f_a347_fabbaec8fa6b; initial 0. concentration of PDL1-CD80-CTLA4 complex
- CD28 [syn_CD8_APC]: symbol mw1bd5e053_05bd_4e11_8fe5_0f6ff441b9a2; initial 0. concentration of CD28 in synapse
- CTLA4 [syn_CD8_APC]: symbol mw9ae569ae_3b33_45b6_9a50_834d8f3f5aac; initial 0. concentration of CTLA4 in synapse
- CD80 [syn_CD8_APC]: symbol mwb4781315_e1db_4fc6_973a_26d8396b6ece; initial 0. concentration of CD80 dimer in synapse
- CD80m [syn_CD8_APC]: symbol mw65537102_4611_4601_83a3_0c137250f8bf; initial 0. concentration of CD80 monomer in synapse
- CD86 [syn_CD8_APC]: symbol mwce1243eb_d1f1_4cb4_bdbb_ea50c391bd30; initial 0. concentration of CD86 in synapse
- CTLA4_aCTLA4 [syn_CD8_APC]: symbol mwda458f08_670d_40cf_81d7_1dcffd4fc5d3; initial 0. concentration of CTLA4-aCTLA4 complex
- CTLA4_aCTLA4_CTLA4 [syn_CD8_APC]: symbol mw70c66cb1_8396_47fb_a689_168787cd4296; initial 0. concentration of CTLA4-aCTLA4-CTLA4 complex
- NabP [V_1]: symbol mw2ddda1e3_6725_42a7_baff_a31b682843f0; initial 0. Nab-paclitaxel in V1
- NabP [V_2]: symbol mwbdc398d3_7574_4141_9645_df1fe2ed0aac; initial 0. Nab-paclitaxel in V2
- NabP [V_3]: symbol mw5a3e5a68_baf3_49c4_addf_24a385781118; initial 0. Nab-paclitaxel in V3
- gem [C_gem]: symbol mw164d0e3c_04e3_434f_a5c8_41003deb809d; initial 0. gem concentration in central compartment
- gem [P1_gem]: symbol mwf8d1095f_1c84_47b5_843c_8a4eec7024dd; initial 0. gem concentration in peripheral compartment 1
- fu5 [C_fu5]: symbol mwd9d0581d_35e7_4a29_be9a_8160326288e4; initial 0. fu5 concentration in central compartment
- oxa [C_oxa]: symbol mwfcab241f_8b67_46e9_876a_21b97148c6d2; initial 0. oxa concentration in central compartment
- oxa [P1_oxa]: symbol mw900f4154_25ba_4823_9bb3_69fb06a22db0; initial 0. oxa concentration in peripheral compartment 1
- oxa [P2_oxa]: symbol mw424e4d08_34a3_489a_9049_2dcea1656986; initial 0. oxa concentration in peripheral compartment 2
- iri [C_iri]: symbol mwa8ac9129_d62c_40b1_a071_440d04dd6163; initial 0. iri concentration in central compartment
- iri [P1_iri]: symbol mw2719cc64_23f4_4f55_b350_9e486347b1a6; initial 0. iri concentration in peripheral compartment 1
- sn38 [C_sn38]: symbol mw0bb1e4c3_5ae2_46e9_b26d_833190fe8c5f; initial 0. sn38 (active metabolite of iri) concentration
- CD47 [syn_M_C]: symbol mwadf0721c_e995_4629_98b5_a07565b1f02b; initial 600
- SIRPa [syn_M_C]: symbol mw1b5c7c45_d85a_4102_886c_6f2f44740a5e; initial 100
- CD47_SIRPa [syn_M_C]: symbol mwb67ddb61_faa4_4457_bf08_d6113a346017; initial 0. concentration CD47-SIRPa complex in synapse
- PDL1_total [syn_M_C]: symbol mw202098e4_2917_4b2d_b42c_511830322be1; initial 0. concentration of bound and unbound PDL1 molecules
- PDL2_total [syn_M_C]: symbol mw03977c67_019c_4cbd_9a1b_f69c7bad2805; initial 0. concentration of bound and unbound PDL2 molecules
- PD1_PDL1 [syn_M_C]: symbol mw619f174b_20f0_441c_9931_ef41a5a8bf67; initial 0. concentration of PD1-PDL1 complex
- PD1_PDL2 [syn_M_C]: symbol mwb5702333_afcd_48b1_b1bb_63cf633459e8; initial 0. concentration of PD1-PDL2 complex
- PD1 [syn_M_C]: symbol mw075587e3_0170_4a29_8c44_a4d0bba23036; initial 0. concentration of PD1 in synapse
- PDL1 [syn_M_C]: symbol mw53140a32_f3c1_40f7_b6c5_4d29141627f4; initial 0. concentration of PDL1 in synapse
- PDL2 [syn_M_C]: symbol mw91107b21_a916_423b_88dd_6fdec132685f; initial 0. concentration of PDL2 in synapse
- PD1_aPD1 [syn_M_C]: symbol mw0c92962d_6c1b_4b42_995e_c47bf9c8ca46; initial 0. concentration of PD1-aPD1 complex
- PD1_aPD1_PD1 [syn_M_C]: symbol mw16da3c96_ef5c_4657_9696_11d289ee6e84; initial 0. concentration of PD1-aPD1-PD1 complex
- PDL1_aPDL1 [syn_M_C]: symbol mwa465becc_180e_4067_8a8f_1a63b44eedcf; initial 0. concentration of PDL1-aPDL1 complex
- PDL1_aPDL1_PDL1 [syn_M_C]: symbol mw22819c62_2abc_47a2_821e_f470f73ec5a0; initial 0. concentration of PDL1-aPDL1-PDL1 complex
- PDL1_CD80 [syn_M_C]: symbol mwca7077e1_4611_4cdb_97d2_0d8030f229a7; initial 0. concentration of PDL1-CD80 complex
- CD80 [syn_M_C]: symbol mw70ce5572_9183_4fa5_80a8_cc123edb9e41; initial 0. concentration of CD80 in synapse
- CD80m [syn_M_C]: symbol mw90273c97_6645_463f_96ed_b255aba55f0f; initial 0. concentration of CD80 monomer in synapse
- GVAX_cells [V_ID]: symbol mw47405636_25b3_43ea_be00_4f00ddfb9552; initial 0. GVAX vaccine cells at intradermal injection site
- APC [V_ID]: symbol mw9acf0abd_7320_436d_be37_ca70041f645c; initial 0. Naive APCs recruited to injection site
- mAPC [V_ID]: symbol mwc21e2c44_6d76_458e_bad7_1d80597ede29; initial 0. Mature APCs with antigen at injection site
- GMCSF [V_ID]: symbol mw8f559df2_1d05_4b04_b855_f971c196930d; initial 0. GM-CSF amount at injection site
- P1_GVAX [V_ID]: symbol mwb3a9655f_a986_46b9_a7b1_113a3d6d7f13; initial 0. GVAX-derived antigen at injection site

Reactions
1. Reaction_1: C_x [V_T] => (nothing)
   rate = mw23a009f5_23a0_4cc0_8660_956fae85e948 * mwa990c000_a0ca_4021_8a7c_b4a00b3d1fc2
   Clearance of dead cancer cells from tumor
2. Reaction_2: CD8_exh [V_T] => (nothing)
   rate = mw23a009f5_23a0_4cc0_8660_956fae85e948 * mw6b9f3628_b00d_46cc_abc7_b42ec27709c7
   Clearance of exhausted CD8 T cells from tumor
3. Reaction_3: Th_exh [V_T] => (nothing)
   rate = mw23a009f5_23a0_4cc0_8660_956fae85e948 * mw5151edef_8e0e_40c3_a3e2_f26879e27fb3
   Clearance of exhausted CD4 T cells from tumor
4. Reaction_4: (nothing) => C1 [V_T]
   rate = mw8d09e1b1_56a8_4d72_b932_97a2cd6b8c50 * mwd7b3f48c_b5ce_4201_bf18_87b588f9c924 * ln(max(mw8e1c6eb8_6310_4119_9894_8201db299568 / (mwd1549caa_70e1_4889_b902_26e880d64e4c + mw0ebcbcfd_1ae1_4b65_978f_4079890aa5d9), 1))
   Tumor cell growth
5. Reaction_5: C1 [V_T] => C_x [V_T]
   rate = mwde93e23a_2d1d_45c8_ae5d_415eaaca7953 * mwd7b3f48c_b5ce_4201_bf18_87b588f9c924
   Tumor cell death
6. Reaction_6: (nothing) => VEGF [V_T]
   rate = mw3e46079d_114f_4738_87b6_52b3f4e3e321 * mwd1549caa_70e1_4889_b902_26e880d64e4c
   VEGF secretion by cancer cells
7. Reaction_7: VEGF [V_T] => (nothing)
   rate = mwccd61f71_1bc4_4810_856d_82a934383fda * mwc2b06a2b_4396_42f9_bdd1_62acb8cfa34e * mw026862eb_87b1_405a_b373_64e65f51ca39
   VEGF degradation
8. Reaction_8: (nothing) => K [V_T]
   rate = mw4706d8f2_aa9e_4777_b5ee_09479de629e3 * mwd1549caa_70e1_4889_b902_26e880d64e4c * mwc2b06a2b_4396_42f9_bdd1_62acb8cfa34e / (mwc2b06a2b_4396_42f9_bdd1_62acb8cfa34e + mwec53bb83_76ba_4b4a_a028_fdfc942bd397)
   Vascular growth
9. Reaction_9: K [V_T] => (nothing)
   rate = mwdaf23a77_e646_4902_a739_5634497db3da * mw00904330_30e4_41ac_be07_46b853ce6b06 * (max(mwd1549caa_70e1_4889_b902_26e880d64e4c, 0) / mw0ebcbcfd_1ae1_4b65_978f_4079890aa5d9 * 2.57e-06)^(2 / 3)
   Vascular inhibition
10. Reaction_10: (nothing) => C2 [V_T]
   rate = mwfbb02f13_5414_4a08_9cca_3a8230662215 * mwe243ce15_95b9_40f2_8f29_3135d95a73fe * ln(max(mw8e1c6eb8_6310_4119_9894_8201db299568 / (mwd1549caa_70e1_4889_b902_26e880d64e4c + mw0ebcbcfd_1ae1_4b65_978f_4079890aa5d9), 1))
   Tumor cell growth
11. Reaction_11: C2 [V_T] => C_x [V_T]
   rate = mwa6873b56_bb26_4d83_95af_2e417e12d262 * mwe243ce15_95b9_40f2_8f29_3135d95a73fe
   Tumor cell death
12. Reaction_12: (nothing) => nCD4 [V_C]
   rate = mwe690f032_e66a_40c4_a60c_70ca1f9e8e16 / mwdd199d79_5199_43de_8e95_b166a83d6f43
   Thymic output of naive T cell to blood
13. Reaction_13: (nothing) => nCD4 [V_P]
   rate = mwc71ced7c_74cd_4575_8904_3991f253bf27 / mwdd199d79_5199_43de_8e95_b166a83d6f43 * mw83de2810_e91e_4291_904b_09c9b887c0c9 / (mw17801a84_a196_43f6_b075_bae66d880f43 / mwdd199d79_5199_43de_8e95_b166a83d6f43 + mw83de2810_e91e_4291_904b_09c9b887c0c9)
   Naive T cell proliferation in the peripheral compartment
14. Reaction_14: (nothing) => nCD4 [V_LN]
   rate = mwc71ced7c_74cd_4575_8904_3991f253bf27 / mwdd199d79_5199_43de_8e95_b166a83d6f43 * mw3b019f93_2e13_476a_afd9_cf697f1427b7 / (mw17801a84_a196_43f6_b075_bae66d880f43 / mwdd199d79_5199_43de_8e95_b166a83d6f43 + mw3b019f93_2e13_476a_afd9_cf697f1427b7)
   Naive T cell proliferation in the TDLN compartment
15. Reaction_15: nCD4 [V_P] => (nothing)
   rate = mwc6018287_08cd_420c_a437_d4ed3f756ea7 * mw83de2810_e91e_4291_904b_09c9b887c0c9
   Naive T cell death in the peripheral compartment
16. Reaction_16: nCD4 [V_C] => (nothing)
   rate = mwc6018287_08cd_420c_a437_d4ed3f756ea7 * mwfd82a3ac_9ed6_4845_bb3a_6a34f35caffc
   Naive T cell death in the central compartment
17. Reaction_17: nCD4 [V_LN] => (nothing)
   rate = mwc6018287_08cd_420c_a437_d4ed3f756ea7 * mw3b019f93_2e13_476a_afd9_cf697f1427b7
   Naive T cell death in the TDLN compartment
18. Reaction_18: nCD4 [V_C] => nCD4 [V_P]
   rate = mw87977dbc_cd27_458d_863a_7ff5da44461f * mwfd82a3ac_9ed6_4845_bb3a_6a34f35caffc
   Naive T cell entry into the peripheral compartment
19. Reaction_19: nCD4 [V_P] => nCD4 [V_C]
   rate = mw3b6b7f4c_f489_418b_9d05_151ef8e520c1 * mw83de2810_e91e_4291_904b_09c9b887c0c9
   Naive T cell exit from the peripheral compartment
20. Reaction_20: nCD4 [V_C] => nCD4 [V_LN]
   rate = mw67fe5526_341a_416a_8c3a_10499a9a7d3f * mwfd82a3ac_9ed6_4845_bb3a_6a34f35caffc
   Naive T cell entry into the lymph node
21. Reaction_21: nCD4 [V_LN] => nCD4 [V_C]
   rate = mw33001dea_e22f_4aa0_93fe_5c41a225365a * mw3b019f93_2e13_476a_afd9_cf697f1427b7
   Naive T cell exit from the lymph node
22. Reaction_22: nCD4 [V_LN] => (nothing)
   rate = (1 - mw4950602b_9547_4953_bcf6_530fde4604b7) * mw53833571_0dd6_4b58_accb_af6f53ca7db3 * mwe0a4cf20_17ac_456f_be83_474bcc333fc4 * mw805d70c9_49eb_408e_b537_ff6ef711ffe5 * mw3b019f93_2e13_476a_afd9_cf697f1427b7
   Naive T cell activation (antigen-dependent)
23. Reaction_23: (nothing) => aTreg [V_LN]
   rate = (1 - mw4950602b_9547_4953_bcf6_530fde4604b7) * mw53833571_0dd6_4b58_accb_af6f53ca7db3 * mwe0a4cf20_17ac_456f_be83_474bcc333fc4 * mw805d70c9_49eb_408e_b537_ff6ef711ffe5 * mw3b019f93_2e13_476a_afd9_cf697f1427b7 * mwdbf2a8a6_668e_4c40_a782_de9894f9b2bc
   Naive T cell activation (antigen-dependent)
24. Reaction_24: nCD4 [V_LN] => (nothing)
   rate = mw4950602b_9547_4953_bcf6_530fde4604b7 * mw53833571_0dd6_4b58_accb_af6f53ca7db3 * mwe0a4cf20_17ac_456f_be83_474bcc333fc4 * mw3b019f93_2e13_476a_afd9_cf697f1427b7
   Constitutive Treg activation (antigen-independent)
25. Reaction_25: (nothing) => aTreg [V_LN]
   rate = mw4950602b_9547_4953_bcf6_530fde4604b7 * mw53833571_0dd6_4b58_accb_af6f53ca7db3 * mwe0a4cf20_17ac_456f_be83_474bcc333fc4 * mw3b019f93_2e13_476a_afd9_cf697f1427b7 * mwdbf2a8a6_668e_4c40_a782_de9894f9b2bc
   Constitutive Treg activation (antigen-independent)
26. Reaction_26: aTreg [V_LN] => (nothing)
   rate = mwd1bc14e0_6416_4be1_b649_68d9c288b17e * mwbfaa6d5b_86ab_448e_be3c_f3aa3ff7b29e
   aTreg cell proliferation
27. Reaction_27: (nothing) => Treg [V_LN]
   rate = mwd1bc14e0_6416_4be1_b649_68d9c288b17e * mwbfaa6d5b_86ab_448e_be3c_f3aa3ff7b29e
   aTreg cell proliferation
28. Reaction_28: Treg [V_C] => (nothing)
   rate = mwb780815d_0dfa_40ae_9b18_dceb668eeabf * mw4dbc5e3f_6cb8_4a6f_9781_ef1983522e3c
   T cell death in the central compartment